Cobalt in Faecalibacterium prausnitzii
Subsystem of OptFlux repository model iFap484, a genome-scale metabolic model of Faecalibacterium prausnitzii. It holds 3 reactions and 11 genes.

- ATP_C10H16N5O13P3 [cytosol] + H2O_H2O [cytosol] + Co2+_Co [extraorganism] -> ADP_C10H15N5O10P2 [cytosol] + H+ [cytosol] + Phosphate_H3O4P [cytosol] + Co2+_Co [cytosol]. Cobalt (Co+2) ABC transporter (periplasm), encoded by FAEPRAA2165_01278 and FAEPRAA2165_02789 and FAEPRAA2165_02790 and FAEPRAA2165_02948 and FAEPRAA2165_01277 and FAEPRAA2165_02788 and FAEPRAA2165_02949.
- ATP_C10H16N5O13P3 [cytosol] + H2O_H2O [cytosol] + Co2+_Co [cytosol] -> ADP_C10H15N5O10P2 [cytosol] + H+ [cytosol] + Phosphate_H3O4P [cytosol] + Co2+_Co [extraorganism]. Cobalt (Co+2) ABC transporter (periplasm), encoded by FAEPRAA2165_00119 and FAEPRAA2165_03256.
- Co2+_Co [extraorganism] -> Co2+_Co [cytosol]. cobalt transport in via permease (no H+), encoded by FAEPRAA2165_00777 and FAEPRAA2165_02238.

Genes: FAEPRAA2165_01278, FAEPRAA2165_02789, FAEPRAA2165_02790, FAEPRAA2165_02948, FAEPRAA2165_01277, FAEPRAA2165_02788, FAEPRAA2165_02949, FAEPRAA2165_00119, FAEPRAA2165_03256, FAEPRAA2165_00777, FAEPRAA2165_02238